Relations of Homo sapiens PIP5K1P1 in Comparative Toxicogenomics Database, through Pathway Commons

PIP5K1P1 is affected by aristolochic acid A [PMID 33212167]; folic acid [PMID 21867686]; silicon dioxide [PMID 23806026]; valproic acid [PMID 29154799].